TFIIIB:SNAPc:Oct-1:Staf:Type 3 Promoter Complex (TFIIIB:SNAPc:Oct-1:Staf:Type 3 Promoter Complex [nucleoplasm])
Signalling relations curated in SPIKE. Organism: Homo sapiens.
Generated from Reactome TFIIIB_SNAPc_Oct_1_Staf_Type_3_Promoter_Complex__nucleoplasm_1

- Complex with members: SNAPc:Oct-1:Staf:Type 3 Promoter Complex, TFIIIB-Type 3 Promoter Selective Complex